uncharacterized protein
KEGG ortholog K09798

[Functional classification]
  KEGG Orthology (KO) > Not Included in Pathway or Brite > Poorly characterized > Function unknown

[Genes in model organisms]
  Escherichia coli K-12 MG1655: yibQ
  Pseudomonas aeruginosa PAO1: PA5135

[Cross-references]
  COG: COG2861
